tRNA-containing-5-CarbMeAminome-2-ThioU (cpd28573) in ModelSEED biochemistry

formula C12H15N3O13P2R2S, charge -2; SMILES *OP(=O)([O-])OC[C@H]1O[C@@H](n2cc(C[NH2+]CC(=O)[O-])c(=O)[nH]c2=S)[C@H](O)[C@@H]1OP(=O)([O-])O*

Synonyms: a 5-carboxymethylaminomethyl-2-thiouridine34 in tRNA; a tRNA containing 5-carboxymethylaminomethyl-2-thiouridine34; cmnm5s2U in tRNA

MetaCyc tRNA-containing-5-CarbMeAminome-2-ThioU

Formed in:
- H2O + Glycine + GTP + Acceptor + METHYLENE-THF-GLU-N + tRNA-2-thiouridine34 <=> Phosphate + GDP + 2 H+ + Donor-H2 + tRNA-containing-5-CarbMeAminome-2-ThioU + DIHYDROFOLATE-GLU-N (rxn45404)
- ATP + C15812 + 5-carbo-me-ami-me-ur-34-tRNALeu + Donor-H2 <=> PPi + AMP + H+ + Acceptor + L-Cysteine-Desulfurases + tRNA-containing-5-CarbMeAminome-2-ThioU (rxn45702)
Consumed in:
- S-Adenosyl-L-methionine + tRNA-containing-5-CarbMeAminome-2-ThioU <=> S-Adenosyl-homocysteine + tRNA-Containing-5MeAminoMe-2-ThioU (rxn26124, EC 2.1.1.61)
- H2O + FAD + tRNA-containing-5-CarbMeAminome-2-ThioU <=> Glyoxalate + FADH2 + tRNA-Containing-5AminoMe-2-ThioUrdines (rxn45972)
- H2O + H+ + Geranyldiphosphate + Selenophosphate + tRNA-containing-5-CarbMeAminome-2-ThioU <=> Phosphate + PPi + (2E)-thiogeraniol + a 5-carboxymethylaminomethyl-2-selenouridine34 in tRNA (rxn58962)